CPD-17410 (cpd36217) in ModelSEED biochemistry

formula C18H27OR, charge 0; SMILES *C(=O)CCCCCCC\C=C/C=C/C=C/C=C\CC

Synonyms: a (9Z,11E,13E,15Z)-octadecatetraenoyl-containing glycerolipid; a [glycerolipid]-cis-parinarate; a [glycerolipid]-alpha-parinarate; a [glycerolipid]-alpha-parinaric acid; cis-parinaroyl bioconjugate

MetaCyc CPD-17410; ChEBI 88251

Formed in:
- O2 + 2 H+ + 2 FERROCYTOCHROME-B5 + Gamma-linolenoyl-groups <=> 2 H2O + 2 FERRICYTOCHROME-B5 + CPD-17410 (rxn45860, EC 1.14.19.33)
- O2 + 2 H+ + Alpha-linolenoyl-groups + 2 Fe(II)-[cytochrome b5] <=> 2 H2O + CPD-17410 + 2 Fe(III)-[cytochrome b5] (rxn52268)